Aflatoxin biosynthesis (SABIO-RK pathway)

1. ATP + Acetyl-CoA + Hydrogencarbonate <-> ADP + Phosphate + Malonyl-CoA
   acetyl-CoA carboxylase (EC 6.4.1.2): Alopecurus myosuroides; Elaeis guineensis; Escherichia coli accD (P0A9Q5), accA (P0ABD5), accB (P0ABD8), accC (P24182); Festuca rubra; Gallus gallus ACAC (P11029); Homo sapiens ACACB (O00763), ACACA (Q13085); Rattus norvegicus Acacb (Q1HEC0); Zea mays
   biotin carboxylase (EC 2.1.3.15 6.3.4.14): Mycobacterium tuberculosis accD4 (O53578), accE5 (P96886), accA3 (P96890), accD5 (P9WQH7)
   activators (+): Citrate
   inhibitors (-): Fluazifop; Moiramide B; Palmitoyl-CoA; Quizalofop
   cofactors: Biotin; Mg2+
2. S-Adenosyl-L-methionine + Sterigmatocystin <-> S-Adenosyl-L-homocysteine + 7-O-Methylsterigmatocystin
3. S-Adenosyl-L-methionine + 6-Demethylsterigmatocystin <-> S-Adenosyl-L-homocysteine + Sterigmatocystin